Organism: Mus musculus
Source: PhosphoSitePlus regulatory sites

Modified sites with a known effect (2):
- T1061 phosphorylation: FRDRRKRtPKLKDIR | function: activity, induced; molecular association, regulation; intracellular localization; protein conformation | process: transcription, induced; cytoskeletal reorganization | protein binding: Diaphanous-3 (disrupted) | PMID 21699497
- S1070 phosphorylation: KLKDIRQsLSPMSQR | function: activity, induced; molecular association, regulation; intracellular localization; protein conformation | process: transcription, induced; cytoskeletal reorganization | protein binding: Diaphanous-3 (disrupted) | PMID 21699497

Protein: Diaph3 (diaphanous related formin 3)
Protein type: Motility/polarity/chemotaxis
UniProt: Q9Z207
